ASB1 (Homo sapiens): relations recorded in Comparative Toxicogenomics Database
This database curates links between chemicals and genes. Its gene-to-gene pairs are inferred by rule, often only because both genes are linked to the same chemical, so the cited papers may not show a direct effect.

ASB1 has its expression controlled by NOG [PMID 27188386].
ASB1 has its state changed by CXCL8 [PMID 25435355, 28238931]; HSPA1A [PMID 25435355, 31730894].
ASB1 is affected by 2,3,7,8-tetrachlorodibenzodioxine [PMID 19684285, 33387578]; 2-methylcholine [PMID 21179406]; 2-palmitoylglycerol [PMID 37199045]; 8'-apo-beta,psi-caroten-8'-al [PMID 17034753]; N(alpha)-methyl-L-tryptophan [PMID 31054353]; Resveratrol [PMID 23557933]; Selenium [PMID 19244175]; Vitamin E [PMID 19244175]; acrolein [PMID 32699268]; alpha-pinene [PMID 32699268]; aristolochic acid A [PMID 33212167]; benzo[a]pyrene [PMID 22228805, 22316170, 25435355, 27901495]; beta-carotene [PMID 17034753]; bisphenol A [PMID 25047013, 25181051]; copper(II) sulfate [PMID 19549813]; cycloheximide [PMID 19684285]; dexamethasone [PMID 25047013]; dorsomorphin [PMID 27188386]; hydrogen peroxide [PMID 21179406]; lithium chloride [PMID 23527032]; ozone [PMID 32699268]; silicon dioxide [PMID 25895662]; trichostatin A [PMID 24935251, 26272509, 27188386]; valproic acid [PMID 23179753, 25979313, 26272509, 27188386, 28001369]; volatile organic compound [PMID 32699268].